# hsa-miR-6801-3p

Organism: Homo sapiens
Source: miRTarBase
Content: experimentally tested microRNA to target interactions; genes are those of the organism named

Weak evidence from HITS-CLIP, PMID 19536157 (22):
- TBL3 (transducin beta like 3)
- SLC39A13 (solute carrier family 39 member 13)
- CLDN10 (claudin 10)
- GPR26 (G protein-coupled receptor 26)
- TOM1 (target of myb1 membrane trafficking protein)
- RCC2 (regulator of chromosome condensation 2)
- SCN7A (sodium voltage-gated channel alpha subunit 7)
- MRO (maestro)
- NELL2 (neural EGFL like 2)
- CCNQ (cyclin Q)
- CAPNS1 (calpain small subunit 1)
- TSKU (tsukushi, small leucine rich proteoglycan)
- IREB2 (iron responsive element binding protein 2)
- HS3ST1 (heparan sulfate-glucosamine 3-sulfotransferase 1)
- ROBO4 (roundabout guidance receptor 4)
- APOL6 (apolipoprotein L6)
- CFAP73 (cilia and flagella associated protein 73)
- UBD (ubiquitin like modifier D)
- OR1L8 (olfactory receptor family 1 subfamily L member 8)
- TMEM184A (transmembrane protein 184A)
- COL14A1 (collagen type XIV alpha 1 chain)
- FADS1 (fatty acid desaturase 1)

Weak evidence from HITS-CLIP, PMID 21572407 (1):
NACC2

Weak evidence from HITS-CLIP, PMID 23313552 (5):
BTG1, C20orf144, NAIF1, NT5DC3, WAC

Weak evidence from HITS-CLIP, PMID 23824327 (26):
- TMEM151B (transmembrane protein 151B)
- TMEM109 (transmembrane protein 109)
- DNASE1L3 (deoxyribonuclease 1L3)
- TBX2 (T-box transcription factor 2)
- APBB3 (amyloid beta precursor protein binding family B member 3)
- PRICKLE1 (prickle planar cell polarity protein 1)
- SMCR8 (SMCR8-C9orf72 complex subunit)
- UBXN7 (UBX domain protein 7)
- XKR4 (XK related 4)
- MYLK3 (myosin light chain kinase 3)
- CCDC171 (coiled-coil domain containing 171)
- FCHSD1 (FCH and double SH3 domains 1)
- C2orf15 (chromosome 2 open reading frame 15)
- SPIRE2 (spire type actin nucleation factor 2)
- CPE (carboxypeptidase E)
- CDKN3 (cyclin dependent kinase inhibitor 3)
- SGTB (small glutamine rich tetratricopeptide repeat co-chaperone beta)
- NODAL (nodal growth differentiation factor)
- SERPINH1 (serpin family H member 1)
- HIP1 (huntingtin interacting protein 1)
- THAP1 (THAP domain containing 1)
- ERBB3 (erb-b2 receptor tyrosine kinase 3)
- YIPF6 (Yip1 domain family member 6)
- RAB40B (RAB40B, member RAS oncogene family)
- CALCOCO2 (calcium binding and coiled-coil domain 2)
- RPL18A (ribosomal protein L18a)

Weak evidence from HITS-CLIP, PMID 24906430 (2):
PPIC, REXO2

Weak evidence from HITS-CLIP, PMID 28735896 (3):
XPC, KREMEN1, NKX6-3

Weak evidence from PAR-CLIP, PMID 20371350 (5):
- MAN2A2 (mannosidase alpha class 2A member 2)
- ZNF487 (zinc finger protein 487)
- NFIX (nuclear factor I X)
- ABI2 (abl interactor 2)
- AAK1 (AP2 associated kinase 1)

Weak evidence from PAR-CLIP, PMID 21572407 (1):
STOX2

Weak evidence from PAR-CLIP, PMID 22012620 (7):
- IL17REL (interleukin 17 receptor E like)
- KCNJ12 (potassium inwardly rectifying channel subfamily J member 12)
- OLAH (oleoyl-ACP hydrolase)
- OPRL1 (opioid related nociceptin receptor 1)
- OSBPL5 (oxysterol binding protein like 5)
- SCN1B (sodium voltage-gated channel beta subunit 1)
- SPTLC2 (serine palmitoyltransferase long chain base subunit 2)

Weak evidence from PAR-CLIP, PMID 22291592 (1):
TMEM81

Weak evidence from PAR-CLIP, PMID 23446348 (5):
GIGYF1, MIER3, NFIB, STX17, ZNF268

Weak evidence from PAR-CLIP, PMID 23592263 (3):
HSPA8 TNFSF9 PSMD11

Weak evidence from PAR-CLIP, PMID 26701625 (6):
- MEX3D (mex-3 RNA binding family member D)
- STK11 (serine/threonine kinase 11)
- DOHH (deoxyhypusine hydroxylase)
- TRIM41 (tripartite motif containing 41)
- SEC14L4 (SEC14 like lipid binding 4)
- MAZ (MYC associated zinc finger protein)

Weak evidence from PAR-CLIP, PMID 27292025 (1):
- PFKL (phosphofructokinase, liver type)
